# cAMP-dependent protein kinase complex variant 1
Organism: Saccharomyces cerevisiae S288C
Complex Portal accession: CPX-536
Also called: PKA complex; cyclic AMP-dependent protein kinase complex
Assembly: Heterotetramer

Inactive form of the cAMP-dependent protein kinase which assembles when cAMP concentrations are low. Exists as a tetramer composed of two catalytic subunits and two regulatory subunits. When cAMP concentrations are high, the nucleotide binds to the inhibitory BCY1 subunits, causing dissociation from, and activation of, the catalytic subunits.

Gene Ontology: cAMP-dependent protein kinase complex (GO:0005952); cAMP-dependent protein kinase regulator activity (GO:0008603)

Components:
TPK1 (cAMP-dependent protein kinase type 1, UniProt P06244), 2 copies
BCY1 (cAMP-dependent protein kinase regulatory subunit, UniProt P07278), 2 copies

Evidence: biological system reconstruction evidence based on inference from background scientific knowledge used in manual assertion (ECO:0005547)
References: PMID 3037314